One subsystem of iEC1368_DH5a, a genome-scale metabolic model of Escherichia coli DH5[alpha]: 8 reactions.
The model file names no subsystems; reactions are grouped by the subsystem or pathway that their identifiers have in BiGG, VMH, KEGG or MetaCyc, so a group may be only a fragment of its pathway.

Boundary reactions, cytosol, leaves the system: P-Cresol; 5'-deoxyribose; Aminoacetaldehyde; S-Adenosyl-4-methylthio-2-oxobutanoate; (2R,4S)-2-methyl-2,3,3,4-tetrahydroxytetrahydrofuran; Oxamate; 4-Hydroxy-benzyl alcohol; 4-hydroxy-5-methyl-3(2H)-furanone.

Subsystem: Intracellular demand